Kinetic measurements of one enzymatic reaction
Agkistrodon rhodostoma: L-amino-acid oxidase (EC 1.4.3.2).
  - forward direction; rate law Michaelis-Menten; pH 8.5, 25 °C; kcat 1.32 s^-1, Km(L-Arginine) 0.002 M, concentration(unknown compound) 0.002 to 0.007 mg/ml, kcat/Km(L-Arginine) 660 M^-1 s^-1
Bungarus fasciatus: L-amino-acid oxidase (EC 1.4.3.2).
  - forward direction; rate law Michaelis-Menten; pH 8.5, 25 °C; kcat 228.8 s^-1, kcat/Km(L-Arginine) 1.22e+04 M^-1 s^-1, concentration(unknown compound) 0.004 to 0.02 mg/ml, Km(L-Arginine) 0.01875 M
Daboia russelii: L-amino-acid oxidase (EC 1.4.3.2), G8XQX1. Source: Cloning, characterization and mutagenesis of Russell's viper venom L-amino acid oxidase: Insights into its catalytic mechanism (PMID 21802487).
  - forward direction; tissue venom; cofactor FAD; rate law Michaelis-Menten; pH 7.5, 25 °C; Km(L-Arginine) 0.0122 M, concentration(unknown compound) 0.002 mg/ml, kcat/Km(L-Arginine) 940 M^-1 s^-1, concentration(L-Arginine) 3e-08 to 9.79e-05 M
  - forward direction; tissue venom; cofactor FAD
Naja kaouthia: L-amino-acid oxidase (EC 1.4.3.2), P0C2D4. Source: Purification and properties of the L-amino acid oxidase from monocellate cobra (Naja naja kaouthia) venom (PMID 1612186).
  - forward direction; tissue venom; rate law Michaelis-Menten; pH 8.5, 25 °C; Km(L-Arginine) 0.00169 M, kcat 25.71 s^-1, kcat/Km(L-Arginine) 1.521e+04 M^-1 s^-1, concentration(unknown compound) 0.0024 mg/ml
Ophiophagus hannah: L-amino-acid oxidase (EC 1.4.3.2).
  - forward direction; rate law Michaelis-Menten; pH 8.5, 25 °C; kcat/Km(L-Arginine) 2.558e+05 M^-1 s^-1, Km(L-Arginine) 0.00015 M, concentration(unknown compound) 0.005 mg/ml, kcat 39.4 s^-1

Reaction: H2O + L-Arginine + O2 <-> NH3 + H2O2 + 5-Guanidino-2-oxopentanoate (SABIO-RK)
Pathways: Arginine and proline metabolism; Metabolic pathways
KEGG Reaction: R11604
MetaNetX Reaction: MNXR115705
Rhea Reaction: 51407
MetaCyc Reaction: ARG-OXIDATION-RXN